Automatic matches of the figure's words to Homo sapiens gene names (unchecked): RPTOR, MARK3, MDH1, PARP2, SIRT1
Automatic matches of the figure's words to Mus musculus gene names (unchecked): Rptor, Mark3, Mdh1, Parp2, Sirt1

Caption: Crosstalk of metabolic pathways in AMD. Upregulation of PARP2 expression in AMD leads to negative regulation of SIRT1. Depletion of SIRT1 protein, a NAD+ -dependent deacetylase, results in acetylation and inactivation of PGC-1α. SIRT1 downregulation leads to TORC1 complex activation in AMD that negatively regulates autophagy by phosphorylation-dependent inhibition of Atg13 and ULK1. Activated mTOR is also a positive regulator of glycolysis. MAPK3 was downregulated in AMD RPE; which can result in higher expression of PMAIP1 mRNA coding NOXA protein. This protein promotes mitochondrial membrane changes and efflux of apoptogenic proteins from the mitochondria. MDH1, an important gene that plays a role in energy metabolism was upregulated in AMD RPE cells. This cytosolic isozyme plays a key role in the malate-aspartate shuttle that allows malate to pass through the mitochondrial membrane. It also performs NAD/NADH-dependent reversible oxidation of oxaloacetate to malate. The activity of the energy sensor protein kinase, AMPK, was reduced in AMD RPE cells, which may lead to dysregulation of catabolic and anabolic processes, and to further downregulation of PGC1α and SIRT1. Proteins are shown according to their localization in the cell (nucleus, mitochondria, cytoplasm). Blue arrows indicate regulation of expression; green arrows indicate protein modification or binding; dash arrows show indirect regulation, and black arrows represent direct regulation. The green color of protein or cellular process indicates downregulation in AMD vs. normal RPE cells. The red color of protein or cellular process indicates upregulation in AMD vs. normal RPE. The pathway analysis was performed using Pathway Studio.
Paper: Dysregulated metabolic pathways in age-related macular degeneration. Meng Zhang, et al. Sci Rep. 2020;10:2464. PMC7016007, F7
Pathway figure: Crosstalk of metabolic pathways in AMD
